Glycerophospholipid metabolism in Shigella sonnei (strain Ss046)

Class: Membrane lipid metabolism

Member: Glycerol-3-phosphate dehydrogenase [NAD(P)+], gene gpsA (SSON_3797), UniProt Q3YVX3, EC 1.1.1.94
  dihydroxyacetone phosphate + NADH + H(+) => sn-glycerol 3-phosphate + NAD(+) [RHEA:11092]
  dihydroxyacetone phosphate + NADPH + H(+) => sn-glycerol 3-phosphate + NADP(+) [RHEA:11096]
  Location: Cytoplasm
  Function: Catalyzes the reduction of the glycolytic intermediate dihydroxyacetone phosphate (DHAP) to sn-glycerol 3-phosphate (G3P), the key precursor for phospholipid synthesis.
  Evidence for the pathway: by sequence model
